3-oxo-(11Z,14Z,17Z,20Z,23Z)-hexacosapentaenoyl-CoA (cpd40494) in ModelSEED biochemistry

formula C47H70N7O18P3S, charge -4; SMILES CC/C=C\C/C=C\C/C=C\C/C=C\C/C=C\CCCCCCCC(=O)CC(=O)SCCNC(=O)CCNC(=O)[C@H](O)C(C)(C)COP(=O)([O-])OP(=O)([O-])OC[C@H]1O[C@@H](n2cnc3c(N)ncnc32)[C@H](O)[C@@H]1OP(=O)([O-])[O-]; InChIKey QKZQPYCWWGFPSM-NXZKYKDTSA-J

Synonyms: (11Z,14Z,17Z,20Z,23Z)-3-ketohexacosapentaenoyl-CoA(4-); 3'-phosphonatoadenosine 5'-{3-[(3R)-3-hydroxy-2,2-dimethyl-4-({3-[(2-{[(11Z,14Z,17Z,20Z,23Z)-3-oxohexacosa-11,14,17,20,23-pentaenoyl]sulfanyl}ethyl)amino]-3-oxopropyl}amino)-4-oxobutyl] diphosphate}; 3-keto-(11Z,14Z,17Z,20Z,23Z)-hexacosapentaenoyl-CoA(4-); 3-oxo-(11Z,14Z,17Z,20Z,23Z)-hexacosapentaenoyl-CoA(4-); 3-oxo-C26:5(omega-3)-CoA(4-)

ChEBI 74663

Formed in:
- H+ + Malonyl-CoA + (9Z,12Z,15Z,18Z,21Z)-Tetracosaheptaenoyl-CoA <=> CoA + CO2 + 3-oxo-(11Z,14Z,17Z,20Z,23Z)-hexacosapentaenoyl-CoA (rxn50634)
Consumed in:
- NADPH + H+ + 3-oxo-(11Z,14Z,17Z,20Z,23Z)-hexacosapentaenoyl-CoA <=> NADP + (3R)-hydroxy-(11Z,14Z,17Z,20Z,23Z)-hexacosapentaenoyl-CoA (rxn50991)